Pathway: acetyl-CoA biosynthesis
Organism: Porphyromonas gingivalis (strain ATCC 33277 / DSM 20709 / CIP 103683 / JCM 12257 / NCTC 11834 / 2561)

Class: Metabolic intermediate biosynthesis

Sub-pathway: acetyl-CoA from acetate
Step 1 of 2: Acetate kinase, gene ackA (PGN_1178), UniProt B2RK02, EC 2.7.2.1
  acetate + ATP = acetyl phosphate + ADP [RHEA:11352]
  Cofactors: Mg(2+), Mn(2+)
  Location: Cytoplasm
  Function: Catalyzes the formation of acetyl phosphate from acetate and ATP. Can also catalyze the reverse reaction.
  Evidence for the pathway: by sequence model
